Pathway: biotin biosynthesis
Organism: Prochlorococcus marinus (strain MIT 9313)

Class: Cofactor biosynthesis

Sub-pathway: biotin from 7,8-diaminononanoate
Step 2 of 2: Biotin synthase, gene bioB (PMT_1056), UniProt Q7V6T8, EC 2.8.1.6
  (4R,5S)-dethiobiotin + (sulfur carrier)-SH + 2 reduced [2Fe-2S]-[ferredoxin] + 2 S-adenosyl-L-methionine = (sulfur carrier)-H + biotin + 2 5'-deoxyadenosine + 2 L-methionine + 2 oxidized [2Fe-2S]-[ferredoxin] [RHEA:22060]
  Cofactors: [4Fe-4S] cluster, [2Fe-2S] cluster
  Evidence for the pathway: by sequence model
